A KEGG ortholog group

Name of this ortholog: transmembrane protein 205
KEGG ortholog K28436
Symbol: TMEM205

## Genes in model organisms
* Homo sapiens (human): TMEM205
* Arabidopsis thaliana (thale cress): AT3G62580
* Rattus norvegicus (rat): Tmem205
* Oryza sativa japonica (Japanese rice): 107279685, 4351102, 4352500
